UQCR10 (Homo sapiens): relations recorded in Comparative Toxicogenomics Database
Gene-to-gene relations here were derived automatically, often by joining two papers through a shared chemical. They need not mean that one gene acts on the other.

UQCR10 has its expression controlled by INS [PMID 28628672]; NOG [PMID 27188386].
UQCR10 has its state changed by AQP7 [PMID 11972053, 32406909]; AQP9 [PMID 11972053, 19341753, 32406909]; AS3MT [PMID 28537708, 32406909]; CTSL [PMID 23968587, 32406909]; GSTO1 [PMID 16930657, 32406909]; PNP [PMID 12928150, 19248796, 32406909]; SLCO1B1 [PMID 16479312, 32406909].
UQCR10 is affected by 3-isobutyl-1-methyl-7H-xanthine [PMID 28628672]; 4,4'-sulfonyldiphenol [PMID 31945527]; 5-fluorouracil [PMID 34151400]; Bisphenol B [PMID 34186270]; Resveratrol [PMID 26667767]; Selenium [PMID 19244175]; all-trans-retinoic acid [PMID 33167477]; arsenite(3-) [PMID 32406909]; bisphenol A [PMID 30903817, 32387340]; bisphenol F [PMID 28628672]; cadmium atom [PMID 35301059]; carbamazepine [PMID 25979313]; cobalt dichloride [PMID 19376846]; copper(II) sulfate [PMID 19549813]; cyclosporin A [PMID 25562108]; dexamethasone [PMID 28628672]; dorsomorphin [PMID 27188386]; doxorubicin [PMID 29385562, 29803840]; indometacin [PMID 28628672]; ivermectin [PMID 32959892]; lipopolysaccharide [PMID 26667767, 31059760]; methylmercury chloride [PMID 28001369]; paracetamol [PMID 25704631, 31059760]; sodium arsenite [PMID 29361514, 34032870]; thapsigargin [PMID 22378314].
UQCR10 is affected by tunicamycin [PMID 22378314]; urethane [PMID 28818685]; valproic acid [PMID 23179753, 25979313, 26272509, 27188386]; vorinostat [PMID 27188386].
UQCR10 is in a complex with G3BP1.